sphinga-4E,14Z-dienine (cpd41212) in ModelSEED biochemistry

formula C18H36NO2, charge 1; SMILES CCC/C=C\CCCCCCCC/C=C/[C@@H](O)[C@@H]([NH3+])CO; InChIKey KWDXKYNWAKMLKK-YQDZIVAPSA-O

Synonyms: (2S,3R,4E,14Z)-1,3-dihydroxyoctadeca-4,14-dien-2-aminium; (4E,14Z)-sphingadienine(1+); d18:2 (4E,14Z)

ChEBI 83568

Formed in:
- H2O + sphinga-4E,14Z-dienine-1-phosphate => Phosphate + sphinga-4E,14Z-dienine (rxn55569)
Consumed in:
- Palmitoyl-CoA + sphinga-4E,14Z-dienine <=> CoA + H+ + N-hexadecanoyl-sphinga-4E,14Z-dienine (rxn55555)
- strcoa + sphinga-4E,14Z-dienine <=> CoA + H+ + N-octadecanoyl-sphinga-4E,14Z-dienine (rxn55562)
- C26-CoA + sphinga-4E,14Z-dienine <=> CoA + H+ + an N-acyl-sphinga-4E,14Z-dienine (rxn55568)